TFG: innate immunity interactions
Curated in InnateDB. Organism: Homo sapiens.

ANXA11 interacts with TFG (physical association). two hybrid, PMID 25416956
Complex of 14 interactors (physical association). anti tag coimmunoprecipitation, epithelial cell, embryonic kidney cell line, PMID 22792062
Complex of 17 interactors (physical association). anti tag coimmunoprecipitation, epithelial cell, embryonic kidney cell line, PMID 21827211
IKBKG physically interacts with TFG (physical interaction). coimmunoprecipitation, fibroblast, PMID 16547966; anti tag coimmunoprecipitation, kidney cell line, PMID 16547966
IKBKG physically interacts with TFG (physical interaction). two hybrid, PMID 16547966; affinity chromatography technology, PMID 16547966
TFG interacts with PLSCR1 (physical association). pull down, T cell, embryonic kidney cell line, PMID 16189514; affinity chromatography technology, PMID 16189514
TFG physically interacts with TFG (physical interaction). two hybrid, PMID 12813044; two hybrid, PMID 16169070